A logical model

- vav2: level 1 if S_77 = 1 and S_41 = 1 or S_81 = 1 and S_77 = 1; otherwise 0
   inputs: pi34p2 (activates), pip3 (activates), erbb11 (activates)
   Pip3 and pi34p2 are positive regulators of vav2 when erbb11 is present [1].
- tsc1_tsc2: level 1 if not (S_101 = 1); otherwise 0
   inputs: akt (inhibits)
   akt inhibits tsc1_tsc2.
- shc: level 1 if S_8 = 1 or S_102 = 1 or S_53 = 1 or S_1 = 1 or S_48 = 1 or S_77 = 1 or S_79 = 1 or S_69 = 1; otherwise 0
   inputs: erbb14 (activates), erbb23 (activates), erbb24 (activates), erbb34 (activates), erbb12 (activates), erbb13 (activates), erbb44 (activates), erbb11 (activates)
   All ErbB dimers (11,12,13,14,23, 24, 34, 44) activate shc [1].
- ras: level 1 if S_37 = 1 and not (S_55 = 1); otherwise 0
   inputs: rasgap (inhibits), sos1 (activates)
   Sos1 activates ras while sos 1 deactivates ras and is dominant over sos1 [1].
- pro_apoptotic: level 1 if S_76 = 1; otherwise 0
   inputs: bad (activates)
   BAD is a positive regulator of pro_apoptotic [1].
- rab5a: level 1 if S_90 = 1 and not (S_96 = 1); otherwise 0
   inputs: rin1 (activates), rntre (inhibits)
   Rin1 activates rab5a. Rntre deactivates rab5a and is dominant over rin1 [1].
- p70s6_2: level 1 if S_61 = 1 and S_14 = 1 and S_35 = 1; otherwise 0
   inputs: pdk1 (activates), p70s6_1 (activates), mtor_rap (activates)
   mtor_rap, p70s6_1, and pdk1 must all be present to activate p70s6_2 [1].
- shp1d: level 1 if S_94 = 1; otherwise 0
   inputs: shp1 (activates)
   Shp1 activates shp1d [1].
- ap1: level 1 if S_59 = 1 and S_65 = 1; otherwise 0
   inputs: cjun (activates), cfos (activates)
   cfos and cjun must be active to activate AP1 [1].
- mtor_rap: level 1 if S_91 = 1 and S_51 = 1; otherwise 0
   inputs: rheb (activates), mtorr (activates)
   Rheb and mTOR activate the mtor-raptor complex [1].
- creb: level 1 if S_19 = 1 or S_100 = 1; otherwise 0
   inputs: p90rsk (activates), mk2 (activates)
   P90rsk and mk2 are activators of CREB [1].
- sos1: level 1 if S_54 = 1 and S_68 = 1 and not (S_50 = 1); otherwise 0
   inputs: grb2 (activates), p90rskerk12d (inhibits), sos1r (activates)
   Sos1r activates sos1 when grb2 is active. p90rskerk12d is a negative regulator of sos1 [1].
- p38: level 1 if S_9 = 1 or S_10 = 1 or S_86 = 1; otherwise 0
   inputs: mkk6 (activates), mkk3 (activates), mkk4 (activates)
   Mkk3, mkk4, and mkk6 each activate p38 [1].
- gab1: level 1 if S_77 = 1 or S_68 = 1 or S_41 = 1; otherwise 0
   inputs: grb2 (activates), pip3 (activates), erbb11 (activates)
   ErbB11, grb2 and pip3 are all positive regulators of gab1 [1].
- ship2d: level 1 if S_23 = 1; otherwise 0
   inputs: ship2 (activates)
   Ship2 activates ship2d [1].
- pip3: level 1 if S_52 = 1 and not (S_6 = 1 or S_40 = 1); otherwise 0
   inputs: ship2d (inhibits), ptend (inhibits), pi3k (activates)
   PI3K phosphorylates PI(4,5)P2 at the D3 position and thus generates PIP3 (Vanhaesebroeck et al, 1997). Since PI(4,5)P2 is one of the major phosphorylated forms of PtdIns (Tolias & Cantley, 1999) we assume that it is al
- mkk7: level 1 if S_98 = 1; otherwise 0
   inputs: mekk1 (activates)
   Mekk1 activates mkk7 [1].
- stat5: level 1 if S_48 = 1 and S_56 = 1 or S_77 = 1 and S_56 = 1; otherwise 0
   inputs: erbb24 (activates), erbb11 (activates), csrc (activates)
   Stat5 has to routes of activation: ErbB11 dimer can activate Stat5 when cSrc is active, or ErbB24 dimer can activate Stat5 when cSrc is active [1].
- cmyc: level 1 if S_88 = 1 and not (S_80 = 1); otherwise 0
   inputs: nucerk12 (activates), gsk3 (inhibits)
   Nucerk12 is a positive regulator of cMYC. Gsk3 is a negative regulator and is dominant over nucerk12 [1].
- erbb24: level 1 if S_46 = 1 and S_4 = 1 and S_58 = 1 or S_83 = 1 and S_4 = 1 and S_58 = 1 or S_3 = 1 and S_4 = 1 and S_58 = 1 or S_85 = 1 and S_4 = 1 and S_58 = 1 or S_31 = 1 and S_4 = 1 and S_58 = 1 or S_62 = 1 and S_4 = 1 and S_58 = 1 or S_34 = 1 and S_4 = 1 and S_58 = 1 or S_104 = 1 and S_4 = 1 and S_58 = 1 or S_13 = 1 and S_4 = 1 and S_58 = 1 or S_72 = 1 and S_4 = 1 and S_58 = 1 or S_45 = 1 and S_4 = 1 and S_58 = 1 or S_82 = 1 and S_4 = 1 and S_58 = 1; otherwise 0
   inputs: btc (activates), egf (activates), bir (activates), nrg1b (activates), nrg2b (activates), hbegf (activates), tgfa (activates), erbb4 (activates), nrg3 (activates), nrg2a (activates), nrg1a (activates), nrg4 (activates), erbb2 (activates), epr (activates)
   Bir, btc, egf, epr, hbegf, nrg1a, nrg1b, nrg2a, nrg2b, nrg3, nrg4, tgfa are all activators or erbb24, however they all require both erbb2 and erbb4 to be active for erbb24 to be activated [1].
- raf1: level 1 if S_18 = 1 and S_27 = 1 and not (S_5 = 1) or S_27 = 1 and S_56 = 1 and not (S_5 = 1); otherwise 0
   inputs: ras (activates), aktd (inhibits), pak1 (activates), csrc (activates)
   Both cSrc and pak1 serve as activators of raf1 in the presence of ras. Aktd deactivates raf1 and is dominant over all positive regulators [1].
- p90rskerk12d: level 1 if S_100 = 1 and S_93 = 1; otherwise 0
   inputs: p90rsk (activates), erk12 (activates)
   Erk12 and p90Rsk must be present for activation of p90rskerk12d [1].
- pi3k: level 1 if S_1 = 1 and S_24 = 1 or S_53 = 1 and S_24 = 1 or S_24 = 1 and S_39 = 1 or S_27 = 1 and S_24 = 1 or S_8 = 1 and S_24 = 1; otherwise 0
   inputs: ras (activates), erbb23 (activates), erbb34 (activates), erbb13 (activates), pi3kr (activates), gab1 (activates)
- erbb34: level 1 if S_85 = 1 and S_26 = 1 and S_4 = 1 and not (S_58 = 1) or S_34 = 1 and S_26 = 1 and S_4 = 1 and not (S_58 = 1) or S_82 = 1 and S_26 = 1 and S_4 = 1 and not (S_58 = 1) or S_3 = 1 and S_26 = 1 and S_4 = 1 and not (S_58 = 1); otherwise 0
   inputs: erbb3 (activates), erbb4 (activates), nrg1b (activates), nrg2b (activates), nrg1a (activates), nrg2a (activates), erbb2 (inhibits)
   Nrg1a, nrg1b, nrg2a, and nrg2b are all positive regulators of erbb34. All positive regulators require the presence of both erbb3 and erbb4. Erbb2 is a negative regulator of erbb34 and is dominant over all positive regulators [1].
- rasgap: level 1 if S_39 = 1 and not (S_73 = 1); otherwise 0
   inputs: shp2 (inhibits), gab1 (activates)
   Gab1 activates rasgap, while shp2 deactivates rasgap and is dominant over gab1 [1].
- cfos: level 1 if S_100 = 1 and S_93 = 1 and not (S_57 = 1) or S_7 = 1 and not (S_57 = 1); otherwise 0
   inputs: pp2a (inhibits), p90rsk (activates), erk12 (activates), jnk (activates)
   P90RSK and ERK 1/2 upregulate cFos when both are present. Jnk is a positive regulator of cFos. Pp2a is a negative regulator and is dominant over all positive regulator [1].
- mek12: level 1 if S_98 = 1 or S_49 = 1; otherwise 0
   inputs: raf1 (activates), mekk1 (activates)
   Mekk1 and raf1 each activate mek12 [1].
- limk1: level 1 if S_18 = 1; otherwise 0
   inputs: pak1 (activates)
   PAK1 activates LIMK1 [1].
- cjun: level 1 if S_7 = 1; otherwise 0
   inputs: jnk (activates)
   Jnk activates cJun [1].
- ip3: level 1 if S_78 = 1; otherwise 0
   inputs: plcg (activates)
   Plcg activates Ip3 [1].
- grb2: level 1 if S_69 = 1 or S_102 = 1 or S_25 = 1 or S_48 = 1 or S_8 = 1 or S_79 = 1 or S_77 = 1 or S_1 = 1 or S_53 = 1; otherwise 0
   inputs: shc (activates), erbb14 (activates), erbb23 (activates), erbb24 (activates), erbb34 (activates), erbb12 (activates), erbb13 (activates), erbb44 (activates), erbb11 (activates)
   Shc and ErbB dimers (11,12,13,14,23,24,34) are all positive regulators of grb2 [1].
- erbb14: level 1 if S_45 = 1 and S_43 = 1 and S_4 = 1 and not (S_32 = 1 or S_58 = 1) or S_82 = 1 and S_43 = 1 and S_4 = 1 and not (S_32 = 1 or S_58 = 1) or S_3 = 1 and S_43 = 1 and S_4 = 1 and not (S_32 = 1 or S_58 = 1) or S_83 = 1 and S_43 = 1 and S_4 = 1 and not (S_32 = 1 or S_58 = 1) or S_85 = 1 and S_43 = 1 and S_4 = 1 and not (S_32 = 1 or S_58 = 1) or S_34 = 1 and S_43 = 1 and S_4 = 1 and not (S_32 = 1 or S_58 = 1) or S_62 = 1 and S_43 = 1 and S_4 = 1 and not (S_32 = 1 or S_58 = 1) or S_13 = 1 and S_43 = 1 and S_4 = 1 and not (S_32 = 1 or S_58 = 1); otherwise 0
   inputs: tgfa (activates), erbb1 (activates), shp1d (inhibits), egf (activates), erbb4 (activates), nrg1b (activates), nrg2a (activates), nrg2b (activates), nrg1a (activates), nrg4 (activates), epr (activates), erbb2 (inhibits)
   Egf, epr, nrg1a, nrg1b, nrg2a, nrg2b, nrg4 and tgfa are all positive regulators of erbb14, however they all require both erbb1 and erbb2 to activate erbb14. Shp1d and erbb2 are negative regulators of erbb14 and are dominant over all positive regulators [1].
- dag: level 1 if S_78 = 1; otherwise 0
   inputs: plcg (activates)
   Active plcg produces DAG [1].
- shp2: level 1 if S_39 = 1; otherwise 0
   inputs: gab1 (activates)
   Gab1 activates shp2 [1].
- ccbl: level 1 if S_77 = 1; otherwise 0
   inputs: erbb11 (activates)
   ErbB11 activates cCbl [1].
- actinreorg: level 1 if S_64 = 1; otherwise 0
   inputs: limk1 (activates)
   Limk activates actinreorg [1].
- bad: level 1 if not (S_18 = 1 and S_101 = 1); otherwise 0
   inputs: akt (activates), pak1 (inhibits)
   Akt is a negative regulator of BAD in the presence of pak1 [1].
- erbb11: level 1 if S_83 = 1 and (S_43 = 1 or not (S_16 = 1)) and not (S_32 = 1) or S_46 = 1 and (S_43 = 1 or not (S_16 = 1)) and not (S_32 = 1) or S_104 = 1 and (not (S_16 = 1) or S_43 = 1) and not (S_32 = 1) or S_43 = 1 and not (S_16 = 1) or S_13 = 1 and (not (S_16 = 1) or S_43 = 1) and not (S_32 = 1) or S_72 = 1 and (S_43 = 1 or not (S_16 = 1)) and not (S_32 = 1) or S_32 = 1 and not (S_16 = 1) or S_62 = 1 and (not (S_16 = 1) or S_43 = 1) and not (S_32 = 1) or S_17 = 1 and (S_43 = 1 or not (S_16 = 1)) and not (S_32 = 1) or not (S_13 = 1 or S_72 = 1 or S_16 = 1 or S_17 = 1 or S_83 = 1 or S_43 = 1 or S_104 = 1 or S_32 = 1 or S_46 = 1 or S_62 = 1); otherwise 0
   inputs: tgfa (activates), btc (activates), endocyt_degrad (inhibits), ar (activates), egf (activates), erbb1 (activates), bir (activates), shp1d (dual effect), hbegf (activates), epr (activates)
   Ar, bir, btc, egf, epr, hbegf, and tgfa are all positive regulators of erbb11 but all require the presence of erbb1 to activate erbb11. Shp1d and endocyto_degrad are negative regulators of erbb11 and are dominant over all positive regulators [1].
- plcg: level 1 if S_77 = 1; otherwise 0
   inputs: erbb11 (activates)
   ErbB11 activates plcg [1].
- erbb44: level 1 if S_34 = 1 and S_4 = 1 or S_72 = 1 and S_4 = 1 or S_45 = 1 and S_4 = 1 or S_31 = 1 and S_4 = 1 or S_82 = 1 and S_4 = 1 or S_85 = 1 and S_4 = 1 or S_104 = 1 and S_4 = 1; otherwise 0
   inputs: btc (activates), bir (activates), erbb4 (activates), nrg3 (activates), nrg1b (activates), nrg1a (activates), nrg2b (activates), nrg4 (activates)
   Bir, btc, nrg1a, nrg1b, nrg2a, nrg2b, nrg3, nrg4 are all positive regulators of erbb44, yet they all require erbb4 to be present to activate erbb44 [1].
- gsk3: level 1 if not (S_100 = 1 and S_101 = 1); otherwise 0
   inputs: akt (activates), p90rsk (inhibits)
   Both akt and p90rsk are negative regulators of gsk3 [1].
- pi34p2: level 1 if S_40 = 1 and S_52 = 1 and not (S_6 = 1); otherwise 0
   inputs: ship2d (activates), ptend (inhibits), pi3k (activates)
   Pi3k and ship2d are required for activation of pi34p2. Ptend is a negative regulator of pi34p2 and is dominant over both activators [1].
- stat3: level 1 if S_77 = 1 and S_56 = 1; otherwise 0
   inputs: erbb11 (activates), csrc (activates)
   ErbB11 dimer can activate Stat3 when cSrc is active [1].
- mkk3: level 1 if S_15 = 1; otherwise 0
   inputs: mlk3 (activates)
   Mlk3 activates mkk3 [1].
- elk1: level 1 if S_88 = 1 and not (S_67 = 1); otherwise 0
   inputs: nucerk12 (activates), pp2b (inhibits)
   Nucerk12 activates ELK1, while pp2b deactivates ELK1 and is dominant over nucerk12 [1].
- nucerk12: level 1 if S_93 = 1 and not (S_92 = 1); otherwise 0
   inputs: mkp (inhibits), erk12 (activates)
   Erk12 activates nucerk12 while mkp deactivates nucerk12 and is dominant over erk12 [1].
- nck: level 1 if S_79 = 1 or S_69 = 1 or S_77 = 1; otherwise 0
   inputs: erbb14 (activates), erbb44 (activates), erbb11 (activates)
   ErbB11, erbB14, and ErbB44 each activate nck [1].
- rin1: level 1 if S_27 = 1; otherwise 0
   inputs: ras (activates)
   Ras activates rin1 [1].
- rheb: level 1 if not (S_22 = 1); otherwise 0
   inputs: tsc1_tsc2 (inhibits)
   tsc1_tsc2 deactivates rheb [1].
- erk12: level 1 if S_60 = 1; otherwise 0
   inputs: mek12 (activates)
   MEK12 activates erk1/2 [1].
- shp1: level 1 if S_77 = 1; otherwise 0
   inputs: erbb11 (activates)
   Shp1 is activated by erbb11 [1].
- mtor_ric: level 1 if S_51 = 1; otherwise 0
   inputs: mtorr (activates)
   mtorr activates mtor_ric [1].
- rntre: level 1 if S_70 = 1 and S_77 = 1; otherwise 0
   inputs: esp8r (activates), erbb11 (activates)
   ErbB11 and esp8r are required for activation of rntre [1].
- stat1: level 1 if S_77 = 1 and S_56 = 1; otherwise 0
   inputs: erbb11 (activates), csrc (activates)
   ErbB11 dimer can activate Stat1 when cSrc is active [1].
- mekk1: level 1 if S_20 = 1; otherwise 0
   inputs: raccdc42 (activates)
   Raccdc42 activates mekk1 [1].
- sos1esp8e3b1: level 1 if S_54 = 1 and S_70 = 1 and S_41 = 1 and S_24 = 1; otherwise 0
   inputs: esp8r (activates), pip3 (activates), sos1r (activates), pi3kr (activates)
   All positive regulators (esp8r, pi3kr, pip3, and sos1r) are required for activation of sos1esp8e3b1 complex [1].
- p90rsk: level 1 if S_93 = 1 and S_61 = 1; otherwise 0
   inputs: pdk1 (activates), erk12 (activates)
   Both erk12 and pdk1 are required for activation of p90rsk [1].
- akt: level 1 if S_61 = 1 and S_41 = 1 and S_95 = 1 and not (S_57 = 1) or S_81 = 1 and S_61 = 1 and S_95 = 1 and not (S_57 = 1); otherwise 0
   inputs: pdk1 (activates), pp2a (inhibits), pi34p2 (activates), pip3 (activates), mtor_ric (activates)
   Pip34p2 and pip3 are positive regulators that depend upon the presence of pdk1 and mtor_ric to activate Akt. The negative regulation of pp2a is dominant over all positive regulators. [1].
- erbb12: level 1 if S_46 = 1 and S_43 = 1 and S_58 = 1 and not (S_32 = 1) or S_13 = 1 and S_43 = 1 and S_58 = 1 and not (S_32 = 1) or S_72 = 1 and S_43 = 1 and S_58 = 1 and not (S_32 = 1) or S_104 = 1 and S_43 = 1 and S_58 = 1 and not (S_32 = 1) or S_83 = 1 and S_43 = 1 and S_58 = 1 and not (S_32 = 1) or S_62 = 1 and S_43 = 1 and S_58 = 1 and not (S_32 = 1); otherwise 0
   inputs: tgfa (activates), btc (activates), shp1d (inhibits), erbb1 (activates), egf (activates), bir (activates), hbegf (activates), erbb2 (activates), epr (activates)
   Bir, btc, egf, epr, hbegf, and tgfa are all activators of erbb12, but each require the presence of erbb1 and erbb2 to activate. Shp1d is a negative regulator of erbb12 and is dominant over all positive regulators [1].
- pkc: level 1 if S_61 = 1 and S_71 = 1 and S_11 = 1; otherwise 0
   inputs: pdk1 (activates), dag (activates), ca (activates)
   Ca2+, DAG and pdk1 are all required for the activation of PKC [1].

This is EGFR & ErbB Signaling (SBML model, repository KevinJChen/cellcollective).

Publication: PMID 19662154

The epidermal growth factor receptor (EGFR) signaling pathway is probably the best-studied receptor system in mammalian cells, and it also has become a popular example for employing mathematical modeling to cellular signaling networks. Dynamic models have the highest explanatory and predictive potential; however, the lack of kinetic information restricts current models of EGFR signaling to smaller sub-networks. This work aims to provide a large-scale qualitative model that comprises the main and also the side routes of EGFR/ErbB signaling and that still enables one to derive important functional properties and predictions. Using a recently introduced logical modeling framework, we first examined general topological properties and the qualitative stimulus-response behavior of the network. With species equivalence classes, we introduce a new technique for logical networks that reveals sets of nodes strongly coupled in their behavior. We also analyzed a model variant which explicitly accounts for uncertainties regarding the logical combination of signals in the model. The predictive power of this model is still high, indicating highly redundant sub-structures in the network. Finally, one key advance of this work is the introduction of new techniques for assessing high-throughput data with logical models (and their underlying interaction graph). By employing these techniques for phospho-proteomic data from primary hepatocytes and the HepG2 cell line, we demonstrate that our approach enables one to uncover inconsistencies between experimental results and our current qualitative knowledge and to generate new hypotheses and conclusions. Our results strongly suggest that the Rac/Cdc42 induced p38 and JNK cascades are independent of PI3K in both primary hepatocytes and HepG2. Furthermore, we detected that the activation of JNK in response to neuregulin follows a PI3K-dependent signaling pathway. (part 4 of 4)